Pathway figure: Estrogens in polycystic liver disease: A target for future therapies?
Paper: Estrogens in polycystic liver disease: A target for future therapies?. Sophie E. Aapkes, et al. Liver Int. 2021 Sep;41(9):2009-2019. PMC8456902, F2
Automatic matches of the figure's words to Homo sapiens gene names (unchecked): SRC, CAT, EGFR, GPER1, PGRMC2, PGRMC1

Caption: Summary of estrogen, progesterone, FSH and GnRH associated growth pathways in polycystic liver disease. A, Pathways that are found in bile duct‐ligated rats and confirmed in human hepatic cyst cells. B, Receptors and associated pathways studied in human hepatic cyst cells only. C, Receptors and pathways studied in bile duct‐ligated rats only. The growth receptors IGF‐1, VEGF and EGFR are present on the cell membrane and induce proliferation. IGF‐1 receptor induces proliferation directly, but is also indirectly involved in estrogen‐induced proliferation. The ER‐α and ER‐β are thought to be a nuclear receptors that have genomic effects, but are also found as epithelial receptor in ADPKD hepatic cysts cells, and induce proliferation via non‐genomic pathways such as the Src‐Shc‐MAPKK‐ERK1/2 pathway and via Ca++. Next to the ER‐α and ER‐β receptor, a third estrogen receptor, the G‐coupled Protein Estrogen Receptor 1 (GPER‐1) is present on the cell membrane (work in progress from our own group). The EGFR is possibly activated by activation of the ER‐α and ER‐β as well as by the GPER‐1. The FSH receptor stimulates cell proliferation via cAMP related pathways. In bile duct‐ligated rats, GnRH receptors are found en GnRH induces proliferation. However, it is unclear whether this is a direct effect or most effects are related to enhanced production of other female hormones. Progesterone membrane receptors are present on the cell membrane (PGRMC1 and PGRMC2) and the nucleus (PRA and PRB)
